Organism: Homo sapiens
Source: CORUM
Cell line: human non-cancerous prostate tissue
Purification: coimmunoprecipitation; western blot
Reference: PMID 15772115

Subunits (2):
- ACTA2 (actin alpha 2, smooth muscle): Actin, aortic smooth muscle
- HDAC8 (histone deacetylase 8): Histone deacetylase 8

Complex: ACTA2-HDAC8 complex
Histone deacetylase HDAC8 exhibits a prominent cytoplasmic localization in tissues and in cultured human smooth muscle cells (HSMCs), where it displays a striking cytoskeleton-like pattern of distribution, reminiscent of actin stress fibers. HDAC8 associates with smooth muscle alpha-actin and is essential for smooth muscle cell contractility (PMID: 15772115).
Synonyms: alpha-SMA-HDAC8 complex
Functions: actin binding; cytoplasm; smooth muscle contraction; histone deacetylase binding
